A KEGG ortholog group

Functional classification:
  KEGG Orthology (KO) > Brite Hierarchies > Protein families: genetic information processing > Transcription machinery
  Transcription machinery > Eukaryotic type > RNA polymerase II system > Other transcription-related factors > Others

Name of this ortholog: Dr1-associated corepressor
KEGG ortholog K21752
Symbol: DRAP1, NC2-alpha

Genes in model organisms:
  Homo sapiens (human): DRAP1
  Mus musculus (house mouse): Drap1
  Drosophila melanogaster (fruit fly): NC2alpha
  Caenorhabditis elegans (nematode): drap-1
  Saccharomyces cerevisiae (budding yeast): BUR6
  Arabidopsis thaliana (thale cress): NF-YC11, AT5G19490
  Rattus norvegicus (rat): Drap1
  Danio rerio (zebrafish): 100535468, drap1
  Schizosaccharomyces pombe (fission yeast): bur6
  Oryza sativa japonica (Japanese rice): 4339189, 4350685

References:
  Mermelstein F et al. Requirement of a corepressor for Dr1-mediated repression of transcription. Genes Dev 10:1033-48 (1996) PMID:8608938
  Goppelt A et al. A mechanism for repression of class II gene transcription through specific binding of NC2 to TBP-promoter complexes via heterodimeric histone fold domains. EMBO J 15:3105-16 (1996) PMID:8670811
